Reaction: H+ + I- + Acceptor + 3,3',5'-Triiodothyronine <-> L-Thyroxine + Reduced acceptor (SABIO-RK)
KEGG Reaction: R07230
MetaNetX Reaction: MNXR133782

Homo sapiens: thyroxine 5-deiodinase (EC 1.21.99.3), DIO3 (P55073). Source: Substitution of cysteine for selenocysteine in the catalytic center of type III iodothyronine deiodinase reduces catalytic efficiency and alters substrate preference (PMID 12746313).
  L-Thyroxine + Reduced acceptor => I- + H+ + 3,3',5'-Triiodothyronine + Acceptor; rate law Michaelis-Menten; recombinant; pH 7.2, 37 °C; Km(L-Thyroxine) 4.3e-09 M, concentration(Reduced acceptor) 0.0003 M, Vmax/Km(L-Thyroxine) 0.005 l g^-1 s^-1, Vmax 2.333e-11 mol s^-1 g^-1, concentration(L-Thyroxine) 1e-09 to 4e-08 M
  L-Thyroxine + Reduced acceptor => H+ + 3,3',5'-Triiodothyronine + Acceptor + I-; rate law Michaelis-Menten; recombinant; pH 7.2, 37 °C; Vmax 3.333e-11 mol s^-1 g^-1, concentration(Reduced acceptor) 0.001 M, Vmax/Km(L-Thyroxine) 0.006667 l g^-1 s^-1, Km(L-Thyroxine) 5.6e-09 M, concentration(L-Thyroxine) 3e-09 to 4e-08 M
  Reduced acceptor + L-Thyroxine => Acceptor + 3,3',5'-Triiodothyronine + I- + H+; rate law Michaelis-Menten; recombinant; pH 7.2, 37 °C; concentration(L-Thyroxine) 7.5e-10 to 4e-08 M, concentration(Reduced acceptor) 0.003 M, Km(L-Thyroxine) 3.5e-09 M, Vmax 3.167e-11 mol s^-1 g^-1, Vmax/Km(L-Thyroxine) 0.008333 l g^-1 s^-1
  L-Thyroxine + Reduced acceptor => H+ + Acceptor + 3,3',5'-Triiodothyronine + I-; rate law Michaelis-Menten; recombinant; pH 7.2, 37 °C; concentration(L-Thyroxine) 7.5e-10 to 4e-08 M, Vmax/Km(L-Thyroxine) 0.008333 l g^-1 s^-1, Km(L-Thyroxine) 4.1e-09 M, Vmax 3.833e-11 mol s^-1 g^-1, concentration(Reduced acceptor) 0.01 M
  Reduced acceptor + L-Thyroxine => 3,3',5'-Triiodothyronine + Acceptor + H+ + I-
  Reduced acceptor + L-Thyroxine => Acceptor + 3,3',5'-Triiodothyronine + I- + H+
  Reduced acceptor + L-Thyroxine => 3,3',5'-Triiodothyronine + I- + Acceptor + H+
  L-Thyroxine + Reduced acceptor => Acceptor + 3,3',5'-Triiodothyronine + H+ + I-; tissue placenta; rate law Michaelis-Menten; pH 7.2, 37 °C; concentration(Reduced acceptor) 0.01 M, Km(L-Thyroxine) 8e-09 M, Vmax 1e-11 mol s^-1 g^-1, Vmax/Km(L-Thyroxine) 0.001167 l g^-1 s^-1